Inflammasome activation in both canonical and non-canonical pathways
Inflammasomes in glioblastoma. Vaidya Govindarajan, et al. J Neuroinflammation. 2026;23(NA). PMC13224499, F1

Summary of inflammasome activation in both canonical and non-canonical pathways. In the canonical pathway, binding of damage associated molecular patterns (DAMPs) and pathogen associated molecular patterns (PAMPs) to pattern recognition receptors (PRRs), which recruits myeloid differentiation primary response 88 (MYD88). MYD88 in turn phosphorylates NF-kB, inducing synthesis of pro-IL-18 and pro-IL-1B. Lysosomal rupture releases cathepsin B, which induces inflammasome complex formation in combination of reactive oxygen species, oxidized mitochondrial DNA, potassium efflux via Panx1 and calcium ions. Activation of NLRP3 involves oligomerization that results in activation of caspase-1 that converts pro-IL1β and pro-IL-18 into their mature forms. In addition, active caspase-1 cleaves Gasdermin D (GSDMD) into an N-terminus domain (GSDMD-N) and the autoinhibitory C-terminus domain (GSDMD-C). GSDMD-N binds to acidic phospholipids in the inner leaflet of the plasma membrane and oligomerizes to form pores that disrupt plasma membrane integrity, enabling release of IL-1β and IL-18 and inducing pyroptosis. The non-canonical pathway is activated by gram-negative bacteria or lipopolysaccharide (LPS) to activate caspase 4/5 in humans or caspase-11 in rodents that cleave GSDMD. The transient receptor protein channel 1 (TRPC1), a non-selective ion channel is also a substrate for caspase-11

Text mining of the figure suggests these Homo sapiens genes: PANX1, NLRP3, MYD88, GSDMC, GSDMD, TRPC1
